Patj (MGI:MGI:1277960)
GO-CAM causal activity model. Organism: Mus musculus.

Annotated activities:
- Patj has protein binding; input Kcnj15 [physical interaction: PMID 9647694]
- Patj has protein binding; input Amotl1 [physical interaction: PMID 17397395]
- Patj has protein binding; input Amot [physical interaction: PMID 17397395]
- Patj has protein binding; input Grin2a [physical interaction: PMID 9647694]
- Patj has protein binding; input Kcnj10 [physical interaction: PMID 9647694]
- Patj has protein binding; input Amotl2 [physical interaction: PMID 17397395]
Other statements:
- Patj (located in apical part of cell (part of epithelial cell; part of cerebral cortex)) [direct assay: PMID 14758363]
- Patj (located in bicellular tight junction) [sequence orthology: GO_REF:0000008]